Relations of Homo sapiens GATM in Recon X, through Pathway Commons
The pairs below are inferred automatically from reactions and complexes. Any citations are for those, not for the pair itself.

GATM catalyses a step that follows the step catalysed by ACY1 [PMID 2006156, 8547310]; ALDH1A3 [PMID 6884990, 8547310, 12810727]; ALDH3A1 [PMID 6884990, 8547310, 12810727]; ALDH3B1 [PMID 6884990, 8547310, 12810727]; ALDH3B2 [PMID 6884990, 8547310, 12810727]; ANPEP [PMID 3800397, 8547310, 12675513]; ARG1 [PMID 1008818, 8547310]; ASL [PMID 3463959, 3800397, 6784763, 8547310, 11747432, 12408190]; BAAT [PMID 8547310, 11980911]; CNDP1 [PMID 4919261, 6993048, 8547310, 12473676, 20178671]; CNDP2 [PMID 964683, 3800397, 4074331, 4919261, 6993048, 8547310 and 3 more]; DPEP1 [PMID 964683, 3800397, 4074331, 6293969, 8547310]; ENPP1 [PMID 3741411, 6884990, 8547310, 10884298, 12239217, 12543708 and 1 more]; GAMT [PMID 2001229, 8547310]; HACD1 [PMID 8547310, 8602861, 8661012, 10395894, 10721716, 15489334]; HACD2 [PMID 8547310, 8602861, 8661012, 10395894, 10721716, 15489334]; LAP3 [PMID 8547310, 12675513]; NUDT12 [PMID 3741411, 6884990, 8547310, 10884298, 12239217, 12543708 and 1 more]; PEPD [PMID 2317925, 8547310, 14580160, 15552267, 18340504]; SHMT1 [PMID 627563, 3800397, 8505317, 8547310, 8611185, 9038835]; SLC25A15 [PMID 8547310, 14598172]; SLC25A2 [PMID 8547310, 14598172]; SLC36A1 [PMID 3800397, 8547310, 11390972, 11959859, 12809675]; SLC38A1 [PMID 8547310, 10747860, 10891391, 10930503, 11325958, 11342143 and 1 more]; SLC38A2 [PMID 8547310, 10747860, 10891391, 10930503, 11325958, 11342143 and 1 more].
GATM catalyses a step that follows the step catalysed by SLC38A4 [PMID 1348489, 7534987, 8547310, 8954799, 10747860, 10891391 and 8 more]; SLC38A5 [PMID 3800397, 8547310, 12845534, 18195088]; SLC3A1 [PMID 8547310, 10958334, 11546643, 18195088, 19184091]; SLC3A2 [PMID 3800397, 8547310, 10734121, 10863037, 14770310]; SLC6A14 [PMID 8547310, 10747860, 10891391, 10930503, 11133652, 11325958 and 4 more]; SLC6A5 [PMID 3800397, 8547310, 12719981]; SLC7A1 [PMID 1348489, 7534987, 8547310, 8954799, 11342143, 11414754 and 4 more]; SLC7A10 [PMID 8547310, 10734121, 10863037, 14770310]; SLC7A2 [PMID 1348489, 7534987, 8547310, 8954799, 11342143, 11414754 and 4 more]; SLC7A3 [PMID 1348489, 7534987, 8547310, 8954799, 11342143, 11414754 and 4 more]; SLC7A5 [PMID 3800397, 8547310, 14770309, 14770310]; SLC7A6 [PMID 3800397, 8547310, 14770309, 14770310]; SLC7A8 [PMID 8547310, 10734121, 10863037, 14770310]; SLC7A9 [PMID 8547310, 10958334, 11546643, 18195088, 19184091]; SUOX [PMID 7515853, 8547310, 11125020]; TPP1 [PMID 3293467, 4778946, 6746633, 7171621, 8547310].
GATM catalyses a step that precedes the step catalysed by ALDH1A3 [PMID 6884990, 8547310, 12810727]; ALDH3A1 [PMID 6884990, 8547310, 12810727]; ALDH3B1 [PMID 6884990, 8547310, 12810727]; ALDH3B2 [PMID 6884990, 8547310, 12810727]; ARG1 [PMID 1008818, 8547310]; ASL [PMID 3463959, 8547310, 11747432, 12408190]; BAAT [PMID 8547310, 11980911]; CNDP1 [PMID 4919261, 6993048, 8547310, 12473676, 20178671]; CNDP2 [PMID 964683, 4074331, 4919261, 6993048, 8547310, 12473676 and 1 more]; DPEP1 [PMID 964683, 4074331, 8547310]; ENPP1 [PMID 3741411, 6884990, 8547310, 10884298, 12239217, 12543708 and 1 more]; GAMT [PMID 2001229, 3800397, 8547310, 8651275]; GNMT [PMID 8547310, 10843803, 11810299]; GSS [PMID 8547310]; NOS3 [PMID 7545544, 7558036, 8547310]; NUDT12 [PMID 3741411, 6884990, 8547310, 10884298, 12239217, 12543708 and 1 more]; ODC1 [PMID 2317811, 2318872, 3800397, 8547310, 10623504]; PEPD [PMID 2317925, 8547310, 14580160, 15552267, 18340504]; SHMT1 [PMID 8505317, 8547310, 8611185, 9038835]; SLC25A11 [PMID 8547310, 14598172]; SLC25A15 [PMID 3800397, 8547310, 14598172]; SLC25A2 [PMID 3800397, 8547310, 14598172]; SLC32A1 [PMID 8547310, 12750892, 15383652]; SLC36A1 [PMID 8547310, 11390972, 11959859]; SLC38A5 [PMID 8547310, 12845534, 18195088].
GATM catalyses a step that precedes the step catalysed by SLC3A2 [PMID 8547310, 10734121, 10863037, 11546643, 14770310, 18195088]; SLC6A5 [PMID 8547310, 12719981]; SLC7A10 [PMID 8547310, 10734121, 10863037, 14770310]; SLC7A5 [PMID 8547310, 14770309, 14770310]; SLC7A6 [PMID 8547310, 11546643, 14770309, 14770310, 18195088]; SLC7A7 [PMID 8547310, 11546643, 18195088]; SLC7A8 [PMID 8547310, 10734121, 10863037, 14770310]; SUOX [PMID 7515853, 8547310, 11125020]; TPP1 [PMID 3293467, 4778946, 6746633, 7171621, 8547310].
GATM controls consumption of L-argininium(1+) [PMID 3800397, 8547310, 9148748, 9218780, 11555793]; glycine [PMID 8547310]; guanidinoacetic acid [PMID 8547310]; ornithine [PMID 8547310].
GATM controls production of L-argininium(1+) [PMID 8547310]; glycine [PMID 8547310]; guanidinoacetic acid [PMID 8547310, 9148748, 9218780, 11555793]; ornithine [PMID 8547310].